PLEKHG6 (Homo sapiens): relations recorded in PhosphoSitePlus

PLEKHG6 has its phosphorylation controlled by AURKB [PMID 22617229, 23312004, 24482237, 24719451, 25336641, 27251275]; PLK1 [PMID 18694934, 25336641].